Biotransformation rule bt0350: Formamidine -> Amide + Methyl or Amine derivative (EAWAG-BBD)

Aerobic Likelihood: Very likely
EAWAG-BBD Reaction(s):
Not found
Comments:
This rule is blocked from acting on CoA and will not act on atoms in a ring. Based on Lenicek et al., 2006.
Similarities:
bt0391: primary Imine --> Aldehyde
Enzymes whose known reactions match this rule in silico (enviLink): ectoine hydrolase (EC 3.5.4.44).